ydfI
Escherichia coli K-12 MG1655, RegulonDB 14.5

Location: 1629453-1630913, reverse strand
Promoter sequences: the transcription start is the capital letter

Genes in order:
1. ydfI (b1542): putative oxidoreductase YdfI

Transcription units:
- ydfI; repressed by GlaR. Weak evidence.
